Relations of Homo sapiens GPX7 in Comparative Toxicogenomics Database, through Pathway Commons
Gene-to-gene relations here were derived automatically, often by joining two papers through a shared chemical. They need not mean that one gene acts on the other.

GPX7 has its expression controlled by NOG [PMID 27188386]; PPARA [PMID 19710929]; TGFB1 [PMID 30165855].
GPX7 is affected by (S)-naringenin [PMID 24561720]; 17beta-estradiol [PMID 30165855]; 4,4'-sulfonyldiphenol [PMID 34186270]; 5-aza-2'-deoxycytidine [PMID 18664505]; Arsenic Trioxide [PMID 25258189]; Bisphenol B [PMID 34186270]; Silver [PMID 27180073]; Tungsten carbide [PMID 20105288]; acrylamide [PMID 28959563, 32763439]; aflatoxin B1 [PMID 28458013]; all-trans-retinoic acid [PMID 21934132]; belinostat [PMID 27188386]; bisphenol A [PMID 30352284]; calcitriol [PMID 26485663]; cerium trichloride [PMID 28954213]; cobalt atom [PMID 20105288]; cobalt dichloride [PMID 20105288]; copper(II) sulfate [PMID 19549813]; cyclosporin A [PMID 25562108, 27989131]; dorsomorphin [PMID 27188386]; ethyl methanesulfonate [PMID 23649840]; formaldehyde [PMID 23649840]; ivermectin [PMID 32959892]; methyl methanesulfonate [PMID 23649840]; nickel sulfate [PMID 22714537].
GPX7 is affected by ochratoxin A [PMID 32905824]; paraquat [PMID 24561720]; phenylmercury acetate [PMID 26272509, 27188386]; pirinixic acid [PMID 19710929]; silver(1+) nitrate [PMID 27180073]; sodium arsenite [PMID 22714537]; trichostatin A [PMID 18664505]; urethane [PMID 28818685]; valproic acid [PMID 17292431, 23179753, 24383497, 24935251, 25716160, 25979313 and 4 more]; vorinostat [PMID 27188386].